Pathway figure: In silico gene knockout prediction using a hybrid of Bat algorithm and minimization of metabolic adjustment
Paper: In silico gene knockout prediction using a hybrid of Bat algorithm and minimization of metabolic adjustment. Mei Yen Man, et al. J Integr Bioinform. 2021 Sep;18(3):20200037. PMC8573224, F4
Automatic matches of the figure's words to Homo sapiens gene names (unchecked): HPR, PTS, HPT, GAPDH, MAL, HLA-DRB1, ACE, CS, CIT, RPE, EDA

Caption: Metabolic pathway of Escherichia coli for succinate. The crosses with red, blue, and green color respectively denote mutant A, B, and C, respectively.
